# Calcium homeostasis endoplasmic reticulum protein (gene CHERP, UniProt Q8IWX8, HMDBP07584, locus 19p13.1); also called ERPROT 213-21, SR-related CTD-associated factor 6

Organism: Homo sapiens
Location: Cytoplasm; Cytoplasm; perinuclear region; Endoplasmic reticulum
General function: Involved in nucleic acid binding
Specific function: Involved in calcium homeostasis, growth and proliferation
Domains: G-patch; (PF01585), Surp (PF01805), DUF618 (PF04818)

## Associated metabolites
Calcium

## Gene Ontology
Component: cell part; intracellular
Function: rna binding; binding; nucleic acid binding
Process: rna metabolic process; rna processing; metabolic process; cellular macromolecule metabolic process; macromolecule metabolic process

## References
PMID 15489334, PMID 19608861, PMID 18669648, PMID 19690332, PMID 19413330, PMID 15057824, PMID 8896557, PMID 10794731, PMID 8010949, PMID 12656674